Organism: Homo sapiens
Category: Drug Action

Summary
Iloprost is a prostacyclin analog also known as Ventavis, that acts to prevent platelet aggregation. It is a second-generation analog that is structurally similar to prostacyclin. It binds to prostacyclin receptors that activate adenylyl cyclase which elevates cAMP concentration levels. High levels of cAMP inhibit platelet activation and aggregation which helps to prolong bleeding time. It is rapidly absorbed and metabolized via beta-oxidation. If an overdose does occur the patient may present symptoms of hypotension, headache, flushing, nausea, vomiting and diarrhea.

Proteins
Prostacyclin receptor (PTGIR, P43119); Adenylate cyclase

Genes in the diagram
ADCY10

Compounds and other labels in the diagram
Activation; Adenosine diphosphate; Calcium; Iloprost; Magnesium; Protein

References
PMID 1379160, PMID 22115402, PMID 15976392, PMID 11423534, PMID 11932268, PMID 12609998, PMID 11230166, PMID 14702039, PMID 12853948, PMID 27108799, PMID 27668284

Pathway: Iloprost Action Pathway (SMP0126507)